Organism: Homo sapiens
Location: Nucleus
General function: Involved in DNA binding
Specific function: Mediates the transcriptional repression activity of some nuclear receptors by promoting chromatin condensation, thus preventing access of the basal transcription. Isoform 1 and isoform 5 have different affinities for different nuclear receptors
Domains: Myb_DNA-binding (PF00249)

Associated metabolites:
all-trans-Retinoic acid

Gene Ontology:
Function: dna binding; nucleic acid binding; binding
Process: regulation of transcription; regulation of gene expression; regulation of macromolecule metabolic process; regulation of metabolic process; regulation of biological process; biological regulation

References:
PMID 19608861, PMID 18669648, PMID 19690332, PMID 15302935, PMID 17081983, PMID 18187866, PMID 19413330, PMID 16541075, PMID 18220336, PMID 11331609, PMID 11533236, PMID 11739383, PMID 10809664, PMID 10944117, PMID 11931768, PMID 8813722, PMID 10077563, PMID 10097068, PMID 9225980, PMID 7566127, PMID 16121196, PMID 15632172, PMID 14690607

Protein: Nuclear receptor corepressor 2 (gene NCOR2, UniProt Q9Y618, HMDBP10865, locus 12q24); also called CTG repeat protein 26, N-CoR2, SMAP270, SMRT, Silencing mediator of retinoic acid and thyroid hormone receptor, T3 receptor-associating factor, TRAC, Thyroid-, retinoic-acid-receptor-associated corepressor